FAD1 (SGD:S000002203)
Organism: Saccharomyces cerevisiae S288C
Type: Gene Ontology causal activity model

Annotated activities:
- FAD1 has FMN adenylyltransferase activity [direct assay: PMID 7799934]
- FAD1 acts in FAD biosynthetic process [direct assay: PMID 7799934]
Other statements:
- FAD1 (located in cytoplasm) [direct assay: PMID 7799934]